Reactions and enzymes of one metabolic pathway
- malonate-semialdehyde dehydrogenase (acetylating) (EC 1.2.1.18); methylmalonate-semialdehyde dehydrogenase (CoA-acylating) (EC 1.2.1.27) [Homo sapiens ALDH6A1; Mus musculus Aldh6a1; Arabidopsis thaliana ALDH6B2; Bacillus subtilis subsp. subtilis str. 168 iolA]: 3-oxopropanoate + CoA + NAD+ = acetyl-CoA + CO2 + NADH + H+
   note: NADP+ (ec 1.2.1.18, see R00706); natural substrates
   ids: KEGG R00705; MetaCyc RXN-2902,RXN-9958_WOP; SABIO-RK 1081; BRENDA BR29389_WOP
- malonate-semialdehyde dehydrogenase (EC 1.2.1.15); succinate-semialdehyde dehydrogenase [NAD(P)+] (EC 1.2.1.16) [Saccharomyces cerevisiae S288C UGA2; Escherichia coli K-12 sad]; succinate-semialdehyde dehydrogenase (NADP+) (EC 1.2.1.79) [Escherichia coli K-12 gabD; Bacillus subtilis subsp. subtilis str. 168 gabD]: 3-oxopropanoate + NADP+ + H2O = malonate + NADPH + H+
   note: NAD+ (see R01604); natural substrates
   ids: KEGG R01607; MetaCyc MALONATE-SEMIALDEHYDE-DEHYDROGENASE-RXN; BRENDA BR33729
- pyruvate dehydrogenase system (EC 1.2.1.104); pyruvate dehydrogenase (acetyl-transferring) (EC 1.2.4.1) [Homo sapiens PDHA2, PDHA1, PDHB; Mus musculus Pdha2, Pdha1, Pdhb; Saccharomyces cerevisiae S288C PDA1, PDB1; Escherichia coli K-12 aceE; Arabidopsis thaliana E1 ALPHA, IAR4, PDH-E1 ALPHA, PDH2, PDH-E1 BETA, E1-BETA-2; Bacillus subtilis subsp. subtilis str. 168 pdhA, pdhB]; oxoglutarate dehydrogenase (succinyl-transferring) (EC 1.2.4.2) [Homo sapiens OGDH, OGDHL; Mus musculus Ogdh; Saccharomyces cerevisiae S288C KGD1; Escherichia coli K-12 sucA; Bacillus subtilis subsp. subtilis str. 168 odhA]; 3-methyl-2-oxobutanoate dehydrogenase (2-methylpropanoyl-transferring) (EC 1.2.4.4) [Homo sapiens BCKDHA, BCKDHB; Mus musculus Bckdha, Bckdhb; Arabidopsis thaliana At1g21400, At5g09300, BCDH BETA1, DIN4; Bacillus subtilis subsp. subtilis str. 168 bfmBAA, bfmBAB]: pyruvate + CoA + NAD+ = acetyl-CoA + CO2 + NADH
   note: multienzyme system   multi-step reaction (see R01699+R02569+R07618); natural substrates, multi-step reaction
   ids: KEGG R00209; MetaCyc PYRUVDEH-RXN; SABIO-RK 523; BRENDA BR53165
- pyruvate dehydrogenase system (EC 1.2.1.104); pyruvate dehydrogenase (acetyl-transferring) (EC 1.2.4.1) [Homo sapiens PDHA2, PDHA1, PDHB; Mus musculus Pdha2, Pdha1, Pdhb; Saccharomyces cerevisiae S288C PDA1, PDB1; Escherichia coli K-12 aceE; Arabidopsis thaliana E1 ALPHA, IAR4, PDH-E1 ALPHA, PDH2, PDH-E1 BETA, E1-BETA-2; Bacillus subtilis subsp. subtilis str. 168 pdhA, pdhB]: pyruvate + [dihydrolipoyllysine-residue acetyltransferase] lipoyllysine = [dihydrolipoyllysine-residue acetyltransferase] S-acetyldihydrolipoyllysine + CO2
   note: natural substrates, protein
   ids: BRENDA BR33749
- dihydrolipoyl dehydrogenase (EC 1.8.1.4) [Homo sapiens DLD; Mus musculus Dld; Saccharomyces cerevisiae S288C LPD1; Escherichia coli K-12 lpdA; Arabidopsis thaliana LPD1, LPD2; Bacillus subtilis subsp. subtilis str. 168 pdhD, bfmBC, acoL]: protein N6-(dihydrolipoyl)lysine + NAD+ = protein N6-(lipoyl)lysine + NADH + H+
   note: a part step of glycine cleavage system (see R01221, R03425+R04125+R03815); Oxo-acid dehydrogenase complexes, dihydrolipoyl dehydrogenase; general reaction (see R03815 and R07618); natural substrates, multi-step reaction
   ids: KEGG R03815,R07618,R08550; MetaCyc 1.8.1.4-RXN; SABIO-RK 9140; BRENDA BR36970
- dihydrolipoyllysine-residue acetyltransferase (EC 2.3.1.12) [Homo sapiens DLAT; Mus musculus Dlat; Saccharomyces cerevisiae S288C LAT1; Escherichia coli K-12 aceF; Arabidopsis thaliana LTA3, At3g13930, At1g54220, LTA2, EMB3003; Bacillus subtilis subsp. subtilis str. 168 acoC, pdhC]: acetyl-CoA + enzyme N6-(dihydrolipoyl)lysine = CoA + enzyme N6-(S-acetyldihydrolipoyl)lysine
   note: pyruvate dehydrogenase complex:dihydrolipoyllysine-residue acetyltransferase   a part of multi-step reaction (see R00209, R01699+R02569+R07618)   following after R01699; natural substrates, protein
   ids: KEGG R02569; BRENDA BR43982
- acetyl-CoA hydrolase (EC 3.1.2.1) [Homo sapiens ACOT12, ACOT8, ACAA2; Mus musculus Acot12, Acot8, Acaa2; Saccharomyces cerevisiae S288C ACH1, EAT1]; (S)-methylmalonyl-CoA hydrolase (EC 3.1.2.17); ADP-dependent short-chain-acyl-CoA hydrolase (EC 3.1.2.18); palmitoyl-CoA hydrolase (EC 3.1.2.2) [Homo sapiens ACOT11, ACOT13, ACOT1, ACOT2, ACOT4, ACOT8, ACOT9, BAAT, ACOT7, MBLAC2, PLA2G6, PPT1; Mus musculus Acot11, Acot13, Acot1, Acot2, Acot3, Acot5, Acot8, Acot9, Baat, Acot7, Mblac2, Pla2g6; Saccharomyces cerevisiae S288C TES1; Escherichia coli K-12 tesA; Arabidopsis thaliana ACH2]; acyl-CoA hydrolase (EC 3.1.2.20) [Saccharomyces cerevisiae S288C ATF1; Escherichia coli K-12 tesB, yigI; Arabidopsis thaliana CNTE1, ACH2]; 4-hydroxybenzoyl-CoA thioesterase (EC 3.1.2.23); phenylacetyl-CoA hydrolase (EC 3.1.2.25); fluoroacetyl-CoA thioesterase (EC 3.1.2.29); acetyl-CoA C-acyltransferase (EC 2.3.1.16) [Homo sapiens HADHB, SCP2, ACAA1, ACAA2; Mus musculus Hadhb, Scp2, Acaa1a, Acaa1b, Acaa2; Saccharomyces cerevisiae S288C POT1; Escherichia coli K-12 fadA, fadI; Arabidopsis thaliana KAT1, PED1, KAT5; Bacillus subtilis subsp. subtilis str. 168 fadA]; carboxymethylproline synthase (EC 2.3.1.226); homoserine O-acetyltransferase (EC 2.3.1.31) [Saccharomyces cerevisiae S288C MET2; Bacillus subtilis subsp. subtilis str. 168 metAA]; hydroxymethylglutaryl-CoA synthase (EC 2.3.3.10) [Homo sapiens HMGCS1, HMGCS2; Mus musculus Hmgcs1, Hmgcs2; Saccharomyces cerevisiae S288C ERG13; Arabidopsis thaliana HMGS]; 2-isopropylmalate synthase (EC 2.3.3.13) [Saccharomyces cerevisiae S288C LEU4, LEU9; Escherichia coli K-12 leuA; Arabidopsis thaliana IPMS1, IPMS2; Bacillus subtilis subsp. subtilis str. 168 leuA]: acetyl-CoA + H2O = CoA + acetate
   note: natural substrates
   ids: KEGG R00227; MetaCyc ACETYL-COA-HYDROLASE-RXN; SABIO-RK 171; BRENDA BR11726
- malonate CoA-transferase (EC 2.8.3.3); malonyl-S-ACP:biotin-protein carboxyltransferase (EC 2.1.3.10): acetyl-CoA + malonate = acetate + malonyl-CoA
   note: natural substrates
   ids: KEGG R00743; MetaCyc MALONATE-COA-TRANSFERASE-RXN; BRENDA BR48129
- acetate-CoA ligase (EC 6.2.1.1) [Homo sapiens ACSS1, ACSS2, ACSS3, DIP2A; Mus musculus Acss1, Acss2, Acss3, Dip2a; Saccharomyces cerevisiae S288C ACS1, ACS2; Escherichia coli K-12 acs; Arabidopsis thaliana ACS, AAE7; Bacillus subtilis subsp. subtilis str. 168 acsA]; acetate-CoA ligase (ADP-forming) (EC 6.2.1.13); carboxylic acid-CoA ligase (NDP-forming) (EC 6.2.1.B11): ATP + acetate + CoA = ADP + phosphate + acetyl-CoA
   note: natural substrates
   ids: KEGG R00229; MetaCyc ACETATE--COA-LIGASE-ADP-FORMING-RXN; SABIO-RK 180; BRENDA BR64
- malonyl-S-ACP decarboxylase (EC 4.1.1.87) [Bacillus subtilis subsp. subtilis str. 168 pksF]; malonyl-CoA decarboxylase (EC 4.1.1.9) [Homo sapiens MLYCD; Mus musculus Mlycd]; carboxymethylproline synthase (EC 2.3.1.226); chalcone synthase (EC 2.3.1.74) [Arabidopsis thaliana CHS; Bacillus subtilis subsp. subtilis str. 168 bcsA]: malonyl-CoA = acetyl-CoA + CO2
   note: natural substrates
   ids: KEGG R00233; MetaCyc MALONYL-COA-DECARBOXYLASE-RXN; SABIO-RK 750; BRENDA BR340
Gene names in square brackets are Swiss-Prot proteins with that EC number.

Pathway: acetyl CoA biosynthesis (BRENDA pathway; reactions matched in BKMS-react)